Organism: Corynebacteriaceae
Source: RegPrecise 3
Regulator type: Transcription factor
Regulation mode: repressor
Genomes: Corynebacterium efficiens YS-314 (7 genes); Corynebacterium glutamicum ATCC 13032 (7 genes); Corynebacterium diphtheriae NCTC 13129 (7 genes); Corynebacterium jeikeium K411 (5 genes); Corynebacterium aurimucosum ATCC 700975 (4 genes); Corynebacterium amycolatum SK46 (6 genes); Corynebacterium kroppenstedtii DSM 44385 (4 genes)
Most common sites: ATTGAACACTGTTCAAT, GTTTAACACCGTTCAAA, GTTGAACGGTGTTCAGT, GTTGAACGGTGTTCAAT, CATGAACGCTGTTCAAA, GTTGAACACTGTTCAGG

Regulated gene orthologs, most conserved first:
- bioB (Biotin synthase (EC 2.8.1.6)): 6 of 7 genomes (CE0089, cg0095, DIP1124, jk0682, cauri_0069, ckrop_0784)
- cg0096 (conserved hypothetical protein): 5 of 7 genomes (CE0090, cg0096, DIP0106, jk0681, ckrop_0785)
- bioY (Substrate-specific component BioY of biotin ECF transporter): 5 of 7 genomes (CE1851, cg2147, jk1118, cauri_1503, CORAM0001_0836)
- bioM (ATPase component BioM of energizing module of biotin ECF transporter): 5 of 7 genomes (CE1852, cg2148, jk1119, cauri_1504, CORAM0001_0835)
- bioN (Transmembrane component BioN of energizing module of biotin ECF transporter): 5 of 7 genomes (CE1853, cg2149, jk1120, cauri_1505, CORAM0001_0834)
- bioA (Adenosylmethionine-8-amino-7-oxononanoate aminotransferase (EC 2.6.1.62)): 5 of 7 genomes (CE1421, cg2885, DIP1191, CORAM0001_1898, ckrop_0861)
- bioD (Dethiobiotin synthetase (EC 6.3.3.3)): 5 of 7 genomes (CE1420, cg2886, DIP1192, CORAM0001_1897, ckrop_0862)
- bioW (Pimeloyl-CoA synthase (EC 6.2.1.14)): 1 of 7 genomes (DIP1381)
- bioF (8-amino-7-oxononanoate synthase (EC 2.3.1.47)): 1 of 7 genomes (DIP1382)
- bioWF (8-amino-7-oxononanoate synthase (EC 2.3.1.47) / Pimeloyl-CoA synthase (EC 6.2.1.14)): 1 of 7 genomes (CORAM0001_0217)

Regulog: BioQ - Corynebacteriaceae
Biological process: Biotin biosynthesis
Effector: Biotin
Regulator family: TetR
